4-nonylphenol
Sus scrofa, Comparative Toxicogenomics Database, MeSH C041594

4-nonylphenol results in increased expression of protein:
- PIK3R1, PTEN (PMID 38246476)

4-nonylphenol affects the phosphorylation of protein:
- AKT1 (PMID 38246476)

4-nonylphenol results in increased phosphorylation of protein:
- PDPK1 (PMID 38246476)

Effects on cell and tissue processes:
- 4-nonylphenol affects ATP metabolic process, in Semen, Spermatozoa, Intracellular Space (PMID 38246476)
- [4-nonylphenol affects ATP metabolic process] which results in increased abundance of Adenosine Triphosphate, in Semen, Spermatozoa, Intracellular Space (PMID 38246476)
- 4-nonylphenol affects peptidyl-tyrosine phosphorylation, in Semen, Spermatozoa (PMID 38246476)
- 4-nonylphenol affects protein arginine kinase activity, in Semen, Spermatozoa (PMID 38246476)
- 4-nonylphenol affects sperm capacitation, in Semen, Spermatozoa (PMID 38246476)
- 4-nonylphenol results in decreased sperm motility, in Semen, Spermatozoa (PMID 38246476)
